RPS6KB2 (Homo sapiens): relations recorded in PhosphoSitePlus

RPS6KB2 controls phosphorylation of EEF2K [PMID 11500364, 12171600, 14709557, 15024086, 16858730, 19574224 and 9 more]; GSK3B [PMID 7980435, 8985174, 9722592, 10716737, 11035810, 11254732 and 341 more]; HNRNPA1 [PMID 16674116, 17081983, 17287340, 17446864, 17924679, 18187866 and 57 more]; HSPB1 [PMID 1332886, 1730670, 10383393, 11383510, 11912188, 12096113 and 123 more]; KRT18 [PMID 7523419, 8522590, 10623656, 11917136, 15368451, 16424149 and 23 more]; RICTOR [PMID 19720745, 19935711, 19995915, 20501647, 20736484, 20832730 and 11 more]; TARBP2 [PMID 20097925, 23312004, 23749302, 24719451, 27251275, 27407113].
RPS6KB2 has its phosphorylation controlled by PRKCA [PMID 12529391]; PRKCB [PMID 12529391]; PRKCD [PMID 12529391]; PRKCE [PMID 12529391]; PRKCG [PMID 12529391]; PRKCI [PMID 12529391]; PRKCZ [PMID 12529391]; SRC [PMID 16640565].